Pathway figure: The mysterious microcircuitry of the cerebellar nuclei
Paper: The mysterious microcircuitry of the cerebellar nuclei. Marylka Uusisaari, et al. J Physiol. 2011 Jul 15;589(Pt 14):3441-3457. PMC3167109, F3

Caption: A, the concept of cerebellar microzones is partly built on the anatomical conservation of dedicated OCNO loops. Aa, according to the OCNO conservation model, single climbing fibres (CFs) diverge onto 5–10 PNs that are strictly localized in narrow parasagittal bands in the cerebellar cortex, and CFs originating from same inferior olivary (IO) areas target PNs in the same bands (‘blue’ IO neurons targeting PNs in the blue band, and ‘green’ IO neurons to the green band). This division into specialized bands is thought to extend into the CN by way of a precise topographic cortico-nuclear connection (the PN axons), that targets specific groups of nucleo-olivary (NO) neurons projecting to the IO region belonging to the same ‘loop’ (schematized as ‘blue’ or ‘green’ areas). This organization is further accentuated by collaterals of the CFs that are known to target NO neurons (and possibly other CN neurons) again within the same band. Strict conservation of OCNO bands allows the cerebellar cortex to respond to olivary signals (complex spikes) in each cortical zone independently. Ab, even though the strict zonal arrangement of CFs between IO and PNs, as well as a relatively clear topographical organization of cortico-nuclear PN axons, are well supported by anatomical evidence, the possibility of inter-zonal crosstalk at the level of CN is not excluded. First, the strict restriction of the olivo-nuclear projection via CF collaterals to CN neurons receiving input from PNs within the same parasagittal band has not been demonstrated, even though the majority of CF collaterals target CN neurons within the coarser anatomical groups (‘A–D2’, ; ‘I–V’, ). Second, the role of the nucleo-olivary connection as a modulator of interneuronal coupling and synchronization among clusters of IO neurons suggests a more diffuse targeting. ‘Fuzzy’ OCNO loops allow activity in one cerebellar receptive field to influence IO-originating complex spikes (and the resulting effects on PN firing and PF–PN plasticity) across other, possibly not directly related cerebellar zones. B, schematic drawing of the cerebellar circuitry in a frontal view. The floccular cerebellum (FC; far right) and the related behavioural function (vestibulo-ocular reflex) have been the focus of intense study, and features described in this system (such as conservation of OCNO pathway on a single-cell level) have been thought to generalize to the entire cerebellum. However, the connections of the vestibulocerebellum (incorporating the floccular cerebellar cortex, the ventralmost part of the lateral CN, and specific regions of the contralateral IO, the ventrolateral olive and dorsal cap of Kooy) to the CN exhibit many structural differences compared to those from the cerebellar hemispheres. Most strikingly, the olivo-nuclear CF collaterals and PN axons in the FC target an area in the CN that has significantly fewer large glutamatergic projection neurons than the rest of the CN, and part of the FC signalling to its extracerebellar targets (the oculomotor nuclei) is conveyed via the projection neurons within the vestibular nuclei (VN) that are outside the OCNO loop. The areas in CN targeted by PNs from the cerebellar hemispheres have, on the other hand, fewer NO neurons compared to glutamatergic projection neurons. Whether the CF collaterals in these areas conform to the strict OCNO arrangement is not known. Abbreviations: CN, cerebellar nuclei; PNs, Purkinje neurons; CFs, climbing fibres; IO, inferior olive; NO, nucleo-olivary; CFc, climbing fibre collateral; Pax, Purkinje neuron axon; VN, vestibular nuclei.
